Reactions and enzymes of one metabolic pathway
1. L-lysine + O2 = 5-aminopentanamide + CO2 + H2O
   enzyme: lysine 2-monooxygenase (EC 1.13.12.2)
   note: natural substrates
   ids: KEGG R00449; MetaCyc LYSINE-2-MONOOXYGENASE-RXN; BRENDA BR40522
2. 5-aminopentanoate + 2-oxoglutarate = 5-oxopentanoate + L-glutamate
   enzyme: beta-alanine—2-oxoglutarate transaminase (EC 2.6.1.120); 4-aminobutyrate-2-oxoglutarate transaminase (EC 2.6.1.19) [Homo sapiens ABAT; Mus musculus Abat; Saccharomyces cerevisiae S288C UGA1; Escherichia coli K-12 gabT, puuE; Bacillus subtilis subsp. subtilis str. 168 gabT]; alanine transaminase (EC 2.6.1.2) [Homo sapiens GPT, GPT2; Mus musculus Gpt, Gpt2; Saccharomyces cerevisiae S288C ALT1; Escherichia coli K-12 alaA, alaC; Arabidopsis thaliana ALAAT1, ALAAT2, GGAT1, GGAT2]; 5-aminovalerate transaminase (EC 2.6.1.48) [Escherichia coli K-12 gabT]
   note: natural substrates
   ids: KEGG R02274; MetaCyc VAGL-RXN; BRENDA BR47695
3. succinyl-CoA + glutarate = succinate + glutaryl-CoA
   enzyme:  (EC 2.8.3); succinate-hydroxymethylglutarate CoA-transferase (EC 2.8.3.13) [Homo sapiens SUGCT; Mus musculus Sugct]; succinyl-CoA:acetate CoA-transferase (EC 2.8.3.18)
   note: natural substrates
   ids: MetaCyc RXN-14724; BRENDA BS358774
4. 5-aminopentanamide + H2O = 5-aminopentanoate + NH3
   enzyme: 5-aminopentanamidase (EC 3.5.1.30)
   note: natural substrates
   ids: KEGG R02273; MetaCyc 5-AMINOPENTANAMIDASE-RXN; BRENDA BR19244
5. 5-oxopentanoate + NADP+ + H2O = glutarate + NADPH + H+
   enzyme:  (EC 1.2.1); glutarate-semialdehyde dehydrogenase (EC 1.2.1.20)
   note: natural substrates
   ids: MetaCyc RXN-8182; BRENDA BR29392
Gene names in square brackets are Swiss-Prot proteins with that EC number.

Pathway: L-lysine degradation IV (MetaCyc pathway; reactions matched in BKMS-react)